Curated chemical-gene interactions, Comparative Toxicogenomics Database
Organism: Homo sapiens

The compound results in decreased activity of protein:
- IKBKE, TBK1 (PMID 25321315)
- PDPK1 (PMID 31068361)

Interactions in context:
- the compound promotes the reaction [Dieldrin results in increased expression of FOS mRNA] (PMID 31068361)

Effects on cell and tissue processes:
- the compound inhibits the reaction [Dieldrin results in increased ncRNA transcription], in Jurkat Cells (PMID 31068361)
- the compound inhibits the reaction [Hydroxychloroquine results in decreased viral gene expression], in A549 Cells (PMID 25321315)

Compound: BX795 (MeSH C579675)
